A human signalling or metabolic network element (an asterisk marks a variant)

[Definition]
G00157 -- EXTL2/3 >> EXT1/2 >> EXTL1/3 >> NDST >> GLCE >> HS6ST1 -> Heparan_sulfate

[Steps]
(1) G00157 ((Gal)2 (GlcA)1 (Xyl)1 (Ser)1) is converted or moved to Heparan_sulfate (Heparan sulfate) by EXTL2/3 (EXTL2, EXTL3), then EXT1/2 (EXT1, EXT2), then EXTL1/3 (EXTL1, EXTL3), then NDST (NDST1, NDST2, NDST3, NDST4), then GLCE, then HS6ST1.

[Metabolites]
* G00157
* Heparan sulfate (C00925)

[Genes]
* EXTL2; exostosin like glycosyltransferase 2 (GeneID 2135)
* EXTL3; exostosin like glycosyltransferase 3 (GeneID 2137)
* EXT1; exostosin glycosyltransferase 1 (GeneID 2131)
* EXT2; exostosin glycosyltransferase 2 (GeneID 2132)
* EXTL1; exostosin like glycosyltransferase 1 (GeneID 2134)
* NDST1; N-deacetylase and N-sulfotransferase 1 (GeneID 3340)
* NDST2; N-deacetylase and N-sulfotransferase 2 (GeneID 8509)
* NDST3; N-deacetylase and N-sulfotransferase 3 (GeneID 9348)
* NDST4; N-deacetylase and N-sulfotransferase 4 (GeneID 64579)
* GLCE; glucuronic acid epimerase (GeneID 26035)
* HS6ST1; heparan sulfate 6-O-sulfotransferase 1 (GeneID 9394)

The network described above: Heparan sulfate biosynthesis
KEGG network element N01582, Homo sapiens
Type: Reference

[Network maps]
* Glycosaminoglycan biosynthesis (nt06029)

[Pathways]
* Glycosaminoglycan biosynthesis - heparan sulfate / heparin (hsa00534)

[References]
* Mizumoto S and Yamada S. Congenital Disorders of Deficiency in Glycosaminoglycan Biosynthesis. Front Genet 12:717535 (2021) doi:10.3389/fgene.2021.717535
